LEPR: pathway-derived functional interactions
Reactome functional interaction network. Organism: Homo sapiens.

LEPR acts on [activation] PRKAA1, PRKAA2, PRKAB2, PRKAG1, PRKAG2.
LEPR acts on and is acted on by [catalysis, same complex, shared input] JAK2, LEP.
LEPR is acted on by [activation, expression control, inhibition, same complex, shared input] STAT3.
LEPR is acted on by [activation] PTPN1.
LEPR is acted on by [expression control] EP300, FOXA1, JUN, TAL1.
LEPR is functionally linked, without direction, to [same complex, shared input] IRS1, IRS2, PTPN11, SH2B1, STAT5A, STAT5B.
LEPR is inhibited by (-) [inhibition, same complex, same reaction, shared input] SOCS3.